Caption: Biogenesis of exosomes. First, endocytosis could be mediated by either a clathrin‐dependent pathway or a clathrin‐independent pathway, which often actively occurs at the lipid raft containing a variety of tumor‐specific receptors and signaling proteins (eg, growth factor receptors, oncoproteins) in addition to common membrane proteins, such as tetraspanins (eg, CD9, CD63, CD81), MHC I and II, and adhesion molecules (eg, integrins, cadherins). Using the endosomal network, the biogenesis of exosomes is achieved in an endosomal sorting complexes required for transport (ESCRT)‐dependent or ESCRT‐independent method. Accordingly, intraluminal vesicles (exosomes) show inward budding of the multivesicular bodies (MVB). Indeed, numerous cytoplasmic (eg, ubiquitin‐related proteins, heat shock proteins, microRNAs [miRNAs], mRNAs, cytoskeleton proteins etc.) and nuclear molecules (eg, transcriptional factors, longnoncoding RNAs [lncRNAs], DNAs etc.) can be selectively loaded into MVB in a cancer type‐specific and/or stage‐specific way. Furthermore, multivesicular bodies are fused with the plasma membrane, leading to the release of exosomes toward the extracellular space in an exocytic way. Several Rab GTPases, including Rab11/35, Rab7, and Rab27, have been reported to be involved in exosome secretion. Finally, tumor‐derived exosomes are transferred to the local tumor microenvironment and distinct organs to regulate tumorigenesis or metastasis, respectively. rER, rough endoplasmic reticulum; sER, smooth endoplasmic reticulum
Paper: Exosomes in cancer development and clinical applications. Yu‐Ling Tai, et al. Cancer Sci. 2018 Aug;109(8):2364-2374. PMC6113508, F1
Pathway figure: Biogenesis of exosomes
